1-hexadecanoyl-sn-glycero-3-phosphocholine + H2O = 1-hexadecanoyl-sn-glycerol + phosphocholine + H(+)
Rhea reaction RHEA:41119

Left side:
- 1-hexadecanoyl-sn-glycero-3-phosphocholine: CHEBI:72998; formula C24H50NO7P, charge 0; SMILES CCCCCCCCCCCCCCCC(=O)OC[C@@H](O)COP(=O)([O-])OCC[N+](C)(C)C
- H2O [water]: CHEBI:15377; formula H2O, charge 0; SMILES O
Right side:
- 1-hexadecanoyl-sn-glycerol: CHEBI:75542; formula C19H38O4, charge 0; SMILES CCCCCCCCCCCCCCCC(=O)OC[C@@H](O)CO
- phosphocholine [choline phosphate(1−)]: CHEBI:295975; formula C5H13NO4P, charge -1; SMILES C[N+](C)(C)CCOP(=O)([O-])[O-]
- H(+) [hydron]: CHEBI:15378; formula H, charge 1; SMILES [H+]
Reaction SMILES (left to right): CCCCCCCCCCCCCCCC(=O)OC[C@@H](O)COP(=O)([O-])OCC[N+](C)(C)C.[H]O[H]>>CCCCCCCCCCCCCCCC(=O)OC[C@@H](O)CO.C[N+](C)(C)CCOP(=O)([O-])[O-].[H+]
Status: approved, chemically balanced.
Specific form of: a 1-acyl-sn-glycero-3-phosphocholine + H2O = a 1-acyl-sn-glycerol + phosphocholine + H(+) (RHEA:44720)

Enzymes curated in Swiss-Prot (17 proteins, 8 organisms):
- Homo sapiens (Human): SMPD2, Sphingomyelin phosphodiesterase 2 (O60906; physiological direction left-to-right; experimental; PMID:14741383); ENPP6, Glycerophosphocholine cholinephosphodiesterase ENPP6 (Q6UWR7; physiological direction left-to-right; by similarity); ENPP7, Ectonucleotide pyrophosphatase/phosphodiesterase family member 7 (Q6UWV6; physiological direction left-to-right; experimental; PMID:12885774); SMPD3, Sphingomyelin phosphodiesterase 3 (Q9NY59; physiological direction left-to-right; experimental; PMID:14741383)
- Mus musculus (Mouse): Smpd2, Sphingomyelin phosphodiesterase 2 (O70572; physiological direction left-to-right; by similarity); Enpp7, Ectonucleotide pyrophosphatase/phosphodiesterase family member 7 (Q3TIW9; physiological direction left-to-right; by similarity); Enpp6, Glycerophosphocholine cholinephosphodiesterase ENPP6 (Q8BGN3; physiological direction left-to-right; experimental; PMID:15788404); Smpd3, Sphingomyelin phosphodiesterase 3 (Q9JJY3; physiological direction left-to-right; by similarity)
- Bos taurus (Bovine): ENPP6, Glycerophosphocholine choline phosphodiesterase ENPP6 (F1N5C8; physiological direction left-to-right; by similarity)
- Danio rerio (Zebrafish) (Brachydanio rerio): enpp6, Glycerophosphocholine cholinephosphodiesterase ENPP6 (Q5BKW7; physiological direction left-to-right; by similarity)
- Pongo abelii (Sumatran orangutan) (Pongo pygmaeus abelii): ENPP6, Glycerophosphocholine cholinephosphodiesterase ENPP6 (Q5RB45; physiological direction left-to-right; by similarity)
- Rattus norvegicus (Rat): Enpp6, Glycerophosphocholine cholinephosphodiesterase ENPP6 (B0BND0; physiological direction left-to-right; by similarity); Smpd3, Sphingomyelin phosphodiesterase 3 (O35049; physiological direction left-to-right; by similarity); Enpp7, Ectonucleotide pyrophosphatase/phosphodiesterase family member 7 (Q5EZ72; physiological direction left-to-right; by similarity); Smpd2, Sphingomyelin phosphodiesterase 2 (Q9ET64; physiological direction left-to-right; by similarity)
- Sus scrofa (Pig): ENPP6, Glycerophosphocholine cholinephosphodiesterase ENPP6 (Q58D68; physiological direction left-to-right; by similarity)
- Xenopus laevis (African clawed frog): enpp6, Glycerophosphocholine cholinephosphodiesterase ENPP6 (Q6DDP3; physiological direction left-to-right; by similarity)

Literature: PMID:14741383, PMID:15788404, PMID:12885774
